Organism: Shewanella baltica (strain OS223)

Sub-pathway: 2-hydroxy-3-oxobutyl phosphate from D-ribulose 5-phosphate
Step 1 of 1: 3,4-dihydroxy-2-butanone 4-phosphate synthase, gene ribB (Sbal223_0138), UniProt B8E3W7, EC 4.1.99.12
  D-ribulose 5-phosphate = (2S)-2-hydroxy-3-oxobutyl phosphate + formate + H(+) [RHEA:18457]
  Cofactors: Mg(2+), Mn(2+)
  Evidence for the pathway: by sequence model

Sub-pathway: 5-amino-6-(D-ribitylamino)uracil from GTP
Step 1 of 4: GTP cyclohydrolase-2, gene ribA (Sbal223_2690), UniProt B8EF62, EC 3.5.4.25
  GTP + 4 H2O = 2,5-diamino-6-hydroxy-4-(5-phosphoribosylamino)-pyrimidine + formate + 2 phosphate + 3 H(+) [RHEA:23704]
  Cofactors: Zn(2+)
  Evidence for the pathway: by sequence model

Sub-pathway: riboflavin from 2-hydroxy-3-oxobutyl phosphate and 5-amino-6-(D-ribitylamino)uracil
Step 1 of 2: 6,7-dimethyl-8-ribityllumazine synthase, gene ribH (Sbal223_1214), UniProt B8E6W6, EC 2.5.1.78
  (2S)-2-hydroxy-3-oxobutyl phosphate + 5-amino-6-(D-ribitylamino)uracil = 6,7-dimethyl-8-(1-D-ribityl)lumazine + phosphate + 2 H2O + H(+) [RHEA:26152]
  Evidence for the pathway: by sequence model

Pathway: riboflavin biosynthesis (cofactor biosynthesis) in Shewanella baltica (strain OS223).
